MNXR116836: RXN-11292.c

Reaction: 2 (E)-p-coumaroylagmatine(1+) (MNXM1369250) + H2O2 (MNXM732620) = hordatine A (MNXM731988) + 2 H2O (WATER)
Mass and charge balanced.
Compounds:
- (E)-p-coumaroylagmatine(1+) (MNXM1369250; chebi:86078), C14H21N4O2, charge 1, SMILES NC(=[NH2+])NCCCCNC(=O)/C=C/C1=CC=C(O)C=C1
- H2O2 (MNXM732620; chebi:16240), H2O2, charge 0, SMILES [H]OO[H]
- hordatine A (MNXM731988; metacycM:CPD-12232), C28H40N8O4, charge 2, SMILES NC(N)=[NH+]CCCCNC(=O)/C=C/C1=CC=C2OC(C3=CC=C(O)C=C3)C(C(=O)NCCCC[NH+]=C(N)N)C2=C1
- H2O (WATER; mnx:WATER), H2O, charge 0, SMILES [H]O[H]

The same reaction in each source database:
- MetaCyc RXN-11292: 2 4-coumaroylagmatine + hydrogen peroxide => hordatine A + 2 H2O
- ModelSEED rxn21613 (RXN-11292.c): H2O2 + 2 N-(4-Guanidinobutyl)-4-hydroxycinnamide = 2 H2O + Hordatine A
